CAMK,TNF, TNFAIP3, IL1A Complex

Organism: Homo sapiens

Subunits
Tumor necrosis factor (TNF, UniProt P01375). Cytokine that binds to TNFRSF1A/TNFR1 and TNFRSF1B/TNFBR. It is mainly secreted by macrophages and can induce cell death of certain tumor cell lines. It is potent pyrogen causing fever by direct action or by stimulation of interleukin-1 secretion and is implicated in the induction of cachexia, Under certain conditions it can stimulate cell proliferation and induce cell differentiation
Interleukin-1 alpha (IL1A, UniProt P01583). Produced by activated macrophages, IL-1 stimulates thymocyte proliferation by inducing IL-2 release, B-cell maturation and proliferation, and fibroblast growth factor activity. IL-1 proteins are involved in the inflammatory response, being identified as endogenous pyrogens, and are reported to stimulate the release of prostaglandin and collagenase from synovial cells.
Nuclear receptor coactivator 3 (NCOA3, UniProt Q9Y6Q9), EC 2.3.1.48. Nuclear receptor coactivator that directly binds nuclear receptors and stimulates the transcriptional activities in a hormone-dependent fashion. Plays a central role in creating a multisubunit coactivator complex, which probably acts via remodeling of chromatin. Involved in the coactivation of different nuclear receptors, such as for steroids (GR and ER), retinoids (RARs and RXRs), thyroid hormone (TRs), vitamin D3 (VDR) and prostanoids (PPARs). Displays histone acetyltransferase activity. Also involved in the coactivation of the NF-kappa-B pathway via its interaction with the NFKB1 subunit. Interacts with PSMB9.
Calcium/calmodulin-dependent protein kinase kinase 1 (CAMKK1, UniProt Q8N5S9), EC 2.7.11.17. Calcium/calmodulin-dependent protein kinase that belongs to a proposed calcium-triggered signaling cascade involved in a number of cellular processes. Phosphorylates CAMK1, CAMK1D, CAMK1G and CAMK4. Involved in regulating cell apoptosis. Promotes cell survival by phosphorylating AKT1/PKB that inhibits pro-apoptotic BAD/Bcl2-antagonist of cell death
Calcium/calmodulin-dependent protein kinase kinase 2 (CAMKK2, UniProt Q96RR4), EC 2.7.11.17. Calcium/calmodulin-dependent protein kinase belonging to a proposed calcium-triggered signaling cascade involved in a number of cellular processes. Isoform 1, isoform 2 and isoform 3 phosphorylate CAMK1 and CAMK4. Isoform 3 phosphorylates CAMK1D. Isoform 4, isoform 5 and isoform 6 lacking part of the calmodulin- binding domain are inactive. Seems to be involved in hippocampal activation of CREB1

Regulation
Transcription factor p65 activates (+) CAMK,TNF, TNFAIP3, IL1A Complex